Relations of Homo sapiens HSFX1 in Comparative Toxicogenomics Database, through Pathway Commons
Pathway Commons computed the links between genes from records about chemicals. Many just mean that two genes share a chemical or a treatment in the cited papers.

HSFX1 is affected by 2-palmitoylglycerol [PMID 37199045]; CGP 52608 [PMID 28238834]; PhIP [PMID 20816883]; bisphenol A [PMID 31715268].
HSFX1 is in a complex with RORA.